(Gal)1 (Glc)1 (Neu5Ac)2 (Cer)1
KEGG glycan G05206

Properties:
  Mass: 906.8 (Cer)
  Composition: (Gal)1 (Glc)1 (Neu5Ac)2 (Cer)1

Cross-references:
  CCSD
  GlyTouCan: G30187JM
  JCGGDB: JCGG-STR029956
